Drug: Pyrithioxine (JAN)
KEGG drug D02160
Also called: Pyritinol (INN)

[Properties]
Formula: C16H20N2O4S2
Exact mass: 368.0864
Mol weight: 368.48

[Efficacy]
Nootropic

[Classification]
Anatomical Therapeutic Chemical (ATC) classification > N NERVOUS SYSTEM > N06 PSYCHOANALEPTICS > N06B PSYCHOSTIMULANTS, AGENTS USED FOR ADHD AND NOOTROPICS > N06BX Other psychostimulants and nootropics > N06BX02 Pyritinol

[Comment]
ATC code: N06BX02
Chemical structure group: DG00976

[Cross-references]
CAS: 1098-97-1
PubChem: 7849221
LigandBox: D02160
NIKKAJI: J3.659E
